cortolone:NAD+ oxidoreductase
KEGG reaction R04831

Equation:
Cortolone + NAD+ <=> Tetrahydrocortisone + NADH + H+

Compounds:
  NAD+ (C00003, C21H28N7O14P2)
  NADH (C00004, C21H29N7O14P2)
  H+ (C00080, H)
  Tetrahydrocortisone (C05470, C21H32O5)
  Cortolone (C05481, C21H34O5)

Substrate-product pairs:
  NAD+ / NADH (RC00001)
  Tetrahydrocortisone / Cortolone (RC01219)

Pathways:
  Steroid hormone biosynthesis (map00140)
  Metabolic pathways (map01100)

Enzymes:
  3alpha(or 20beta)-hydroxysteroid dehydrogenase (EC 1.1.1.53)

Orthologs:
  3alpha(or 20beta)-hydroxysteroid dehydrogenase (fabG3, K00038)
